Compound: Eflornithine
KEGG compound C07997
Also called: DL-Ornithine, 2-(difluoromethyl)-

Properties
  Formula: C6H12F2N2O2
  Exact mass: 182.0867
  Mol weight: 182.1685

Comment
  Same as: D07883

Cross-references
  CAS: 67037-37-0
  PubChem: 10198
  ChEBI: 41948
  NIKKAJI: J290.818B
